MNXR180576: JM_Cre_647

Reaction: H(+) (MNXM1) [side 1] + ADP (MNXM40333) [side 1] + cysteine (MNXM738067) [side 2] + phosphate (MNXM9) [side 1] = ATP (MNXM3) [side 1] + cysteine (MNXM738067) [side 1] + H2O (WATER) [side 1]
Mass and charge balanced. Transport between compartments.
Compounds:
- H(+) (MNXM1; mnx:PROTON), H, charge 1, SMILES [H+]
- ADP (MNXM40333; chebi:456216), C10H12N5O10P2, charge -3, SMILES NC1=NC=NC2=C1N=CN2[C@@H]1O[C@H](COP(=O)([O-])OP(=O)([O-])[O-])[C@@H](O)[C@H]1O
- cysteine (MNXM738067; chebi:15356), C3H7NO2S, charge 0, SMILES NC(CS)C(=O)O
- phosphate (MNXM9; chebi:43474), HO4P, charge -2, SMILES [H]OP(=O)([O-])[O-]
- ATP (MNXM3; chebi:30616), C10H12N5O13P3, charge -4, SMILES NC1=NC=NC2=C1N=CN2[C@@H]1O[C@H](COP(=O)([O-])OP(=O)([O-])OP(=O)([O-])[O-])[C@@H](O)[C@H]1O
- H2O (WATER; mnx:WATER), H2O, charge 0, SMILES [H]O[H]

The same reaction in each source database:
- ModelSEED rxn34127 (JM_Cre_647): H2O [inside] + ATP [inside] + Cysteine [inside] = ADP [inside] + Phosphate [inside] + H+ [outside] + Cysteine [outside]
